An enzyme

Reaction
* CTP + N-methylethanolamine phosphate = diphosphate + CDP-N-methylethanolamine

Reactions in KEGG
* CTP + N-Methylethanolamine phosphate <=> Diphosphate + CDP-N-methylethanolamine (R03375)

Substrates
* CTP; N-methylethanolamine phosphate

Products
* diphosphate; CDP-N-methylethanolamine

Name of this enzyme: N-methylphosphoethanolamine cytidylyltransferase
EC 2.7.7.57
Class: Transferases > Transferring phosphorus-containing groups > Nucleotidyltransferases
Systematic name: CTP:N-methylethanolamine-phosphate cytidylyltransferase
Also called: monomethylethanolamine phosphate cytidylyltransferase; CTP:P-MEA cytidylyltransferase

History
* EC 2.7.7.57 created 1992

References
* Datko AH and Mudd SH. Enzymes of Phosphatidylcholine Synthesis in Lemna, Soybean, and Carrot. Plant Physiol 88:1338-1348 (1988) PMID:16666464
